CD34
Type: protein
Organism: Homo sapiens
Identifier: P28906
Protein name: Hematopoietic progenitor cell antigen CD34

Curated causal relations that act on it:
1. SP1 (Transcription factor Sp1) increases the expression of CD34 by transcriptional regulation.
  Evidence (PMID 10989198; Drosophila melanogaster): Activation of the CD34 promoter by Sp1 requires the presence of a binding domain at -48 bp as well as the 5' untranslated region, which also binds Sp1